Data on one enzyme class from the literature (BRENDA)
Reaction: UDP-D-galacturonate = UDP-L-arabinose + CO2

Fan, D.F.; Feingold, D.S. Biosynthesis of uridine diphosphate D-xylose. V. UDP-D-glucuronate and UDP-D-galacturonate carboxy-lyase of Ampullariella digitata (1972), Arch. Biochem. Biophys., 148, 576-580.
Organisms: Actinoplanes digitatis, Actinoplanes digitatis 399
Substrates and products: UDP-D-galacturonate -> UDP-L-arabinose + CO2 [Actinoplanes digitatis, Actinoplanes digitatis 399]

Fan, D.F.; Feingold, D.S. UDP-galacturonic acid decarboxylase from Ampullariella digitata (1972), Methods Enzymol., 28B, 438-439.
Organisms: Actinoplanes digitatis
Substrates and products: UDP-D-galacturonate -> UDP-L-arabinose + CO2
pH range: 7-9
Storage: -20°C, retains full activity for at least 1 month

Enzyme: EC 4.1.1.67: UDP-galacturonate decarboxylase.
Class: Lyases > Carbon-carbon lyases > Carboxy-lyases
Synonyms: UDP-galacturonic acid decarboxylase, UDPGalUA carboxy lyase
KEGG pathways: Amino sugar and nucleotide sugar metabolism